Evasion of Oxidative Stress Induced Senescence Due to p16INK4A Defects

Organism: Homo sapiens
Source: Reactome R-HSA-9632693

Parent pathway: Diseases of Cellular Senescence
Contains the pathways:
- Evasion of Oxidative Stress Induced Senescence Due to Defective p16INK4A binding to CDK4
- Evasion of Oxidative Stress Induced Senescence Due to Defective p16INK4A binding to CDK4 and CDK6

The CDKN2A gene consists of four exons, exon 1beta, exon 1alpha, exon 2 and exon 3, going from the proximal to the distal gene end. There are two promoters in the CDKN2A gene locus. The promoter located between exons 1beta and 1alpha regulates transcription of the p16INK4A mRNA, which consists of exon 1alpha, exon 2 and exon 3 (only partially translated), and encodes a cyclin-dependent kinase inhibitor p16INK4A (also known as CDKN2A isoform 1, p16, INK4A, CDKN2A, CDK4I or MTS-1). The promoter located upstream of exon 1beta regulates transcription of the p14ARF mRNA, which consists of exon 1beta, exon 2 (partially translated) and exon 3 (untranslated). The p14ARF mRNA is translated in a different reading frame from the p16INK4A mRNA and produces the tumor suppressor ARF (also known as p14ARF or CDKN2A isoform 4), an inhibitor of MDM2 E3 ubiquitin ligase-mediated degradation of TP53 (p53).
Wild type p16INK4A is able to form a complex with either CDK4 or CDK6 and prevent formation of catalytically active CDK complexes consisting of CDK4 or CDK6 and D-type cyclins (CCND). Thus, p16INK4A prevents hyperphosphorylation of RB-family proteins, required for initiation of DNA replication in RB1-competent cells. Expression of p16INK4A increases in response to oxidative stress, leading to cellular senescence (programmed cell cycle arrest) under conditions of prolonged oxidative stress. Loss-of-function of p16INK4A frequently occurs in cancer, usually through loss of p16INK4A protein expression due to promoter hypermethylation or CDKN2A gene deletion (Merlo et al. 1995, Herman et al. 1995, Gonzalez-Zulueta et al. 1995, Wong et al. 1997, Witkiewicz et al. 2011, Shima et al. 2011, Tamayo-Orrego et al. 2016). Missense, nonsense and frameshift mutations in the CDKN2A locus can also impair p16INK4A function through expression of non-functional substitution mutants or truncated proteins (Kamb et al. 1994, Bartsch et al. 1995, Castellano et al. 1997). Germline intronic CDKN2A mutations that create aberrant splicing sites and result in expression of non-functional splicing variants of p16INK4A have been reported in familial melanoma (Harland et al. 2001, Harland et al. 2005). A CDKN2A gene mutation in the region encoding the 5'UTR of p16INK4A, reported in familial melanoma, creates a novel translation start codon and diminishes translation from the wild type start codon (Liu et al. 1999). However, mutations in the non coding regions of the CDKN2A gene are rare (Pollock et al. 2001).
p16INK4A defects enable cancerous cells to evade cell cycle arrest and senescence under prolonged oxidative stress (Tanaka et al. 1999, Chen 2000, Chen et al. 2004, Vurusaner et al. 2012, Rayess et al. 2012, LaPak and Burd 2014, Sharpless and Sherr 2015, Zhang et al. 2017). A cell cycle-independent role of p16INK4A in regulation of intracellular oxidative stress has been reported (Jenkins et al. 2011, Vurusaner et al. 2012, Jenkins et al. 2013).
Genomic deletions in the CDKN2A locus affect p14ARF, unless they are limited to exon 1alpha. The p14ARF promoter can also be hypermethylated in cancer, leading to loss of p14ARF expression. Some missense mutations occurring in exon 2 of the CDKN2A gene affect the p14ARF protein sequence. However, p14ARF mutants usually appear to be less functionally compromised than their p16INK4A counterparts. Most functional tests on p14ARF mutants examine the effect of mutations on MDM2 binding and TP53-mediated transcription of CDKN1A (p21), as well as sub-nuclear localization of p14ARF (Zhang and Xiong 1999, Schmitt et al. 1999, Eischen et al. 1999, Pinyol et al. 2000, Bostrom et al. 2001, Laud et al. 2006). Still, there are poorly explored functions of p14ARF that may be significantly affected in mutant p14ARF proteins detected in cancer (Itahana and Zhang 2008, Dominguez-Brauer et al. 2010).
PMID: 10541553, 20473920, 27846439, 7553621, 7553622, 15377661, 15937071, 26105537, 9205067, 24136988, 10541552, 23190892, 11485924, 8589035, 10498896, 10911952, 10391689, 11726555, 8153634, 20838381, 22019631, 21775818, 7585152, 9916806, 9354451, 20016279, 10854221, 15761864, 18538737, 11477665, 26997276, 10360174

Members (sub-pathways included) (3): CDK4, CDK6, CDKN2A